exo-chitinase (non-reducing end)
EC 3.2.1.200
Class: Hydrolases > Glycosylases > Glycosidases, i.e. enzymes that hydrolyse O- and S-glycosyl compounds
Systematic name: (1->4)-2-acetamido-2-deoxy-beta-D-glucan diacetylchitobiohydrolase (non-reducing end)
Also called: chiB (gene name)

Reaction
  Hydrolysis of N,N'-diacetylchitobiose from the non-reducing end of chitin and chitodextrins.

Comment
  The enzyme hydrolyses the second glycosidic (1->4) linkage from non-reducing ends of chitin and chitodextrin molecules, liberating N,N'-diacetylchitobiose disaccharides. cf. EC 3.2.1.201, exo-chitinase (reducing end).

History
  EC 3.2.1.200 created 2017

References
  Tanaka T et al. Different cleavage specificities of the dual catalytic domains in chitinase from  the hyperthermophilic archaeon Thermococcus kodakaraensis KOD1. J Biol Chem 276:35629-35 (2001) PMID:11468293
  Hult EL et al. Molecular directionality in crystalline beta-chitin: hydrolysis by chitinases A and B from Serratia marcescens 2170. Biochem J 388:851-6 (2005) PMID:15717865
  Ohnuma T et al. A class V chitinase from Arabidopsis thaliana: gene responses, enzymatic properties, and crystallographic analysis. Planta 234:123-37 (2011) PMID:21390509
  Gutierrez-Roman MI et al. Potentiation of the synergistic activities of chitinases ChiA, ChiB and ChiC from Serratia marcescens CFFSUR-B2 by chitobiase (Chb) and chitin binding protein (CBP). World J Microbiol Biotechnol 30:33-42 (2014) PMID:23824666
